PLCD3, phospholipase C, delta 3 (Macaca mulatta)

Lipid-related gene in the LIPID MAPS Proteome Database (LMP014610). Gene ID 715924. UniProt F7GU82.

Map Location: chromosome:16
EC Number: 3.1.4.11
Catalytic Activity: 1-phosphatidyl-1D-myo-inositol 4,5- bisphosphate + H(2)O = 1D-myo-inositol 1,4,5-trisphosphate + diacylglycerol.
Similarity: Contains 1 C2 domain.
Similarity: Contains 1 PH domain.
Similarity: Contains 1 PI-PLC X-box domain.
Similarity: Contains 1 PI-PLC Y-box domain.
Similarity: Contains C2 domain.
Similarity: Contains Cdomain.
Similarity: Contains PH domain.
Similarity: Contains PI-PLC X-box domain.
Similarity: Contains PI-PLC Y-box domain.
KEGG pathways: Calcium signaling pathway; Inositol phosphate metabolism; Inositol phosphate metabolism, PI=> PIP2 => Ins(1,4,5)P3 => Ins(1,3,4,5)P4; Metabolic pathways; Phosphatidylinositol signaling system; Thyroid hormone signaling pathway
GO function: calcium ion binding (IEA); phosphatidylinositol phospholipase C activity (IEA); signal transducer activity (IEA)
GO process: angiogenesis (IEA); intracellular signal transduction (IEA); lipid catabolic process (IEA); regulation of cell proliferation (IEA)
Domains: 1-phosphatidylinositol 4,5-bisphosphate phosphodiesterase delta-3; C2 domain; EF-Hand 1, calcium-binding site; EF-hand domain pair; PLC-like phosphodiesterase, TIM beta/alpha-barrel domain; Phosphoinositide phospholipase C family; Phospholipase C, phosphatidylinositol-specific , X domain; Phospholipase C, phosphatidylinositol-specific, Y domain; Phospholipase C, phosphoinositol-specific, EF-hand-like; Pleckstrin homology domain; Pleckstrin homology-like domain